Ortholog: centromere protein L
KEGG ortholog K11504
Symbol: CENPL

Functional classification
KEGG Orthology (KO) > Brite Hierarchies > Protein families: genetic information processing > Chromosome and associated proteins
Chromosome and associated proteins > Eukaryotic type > Centromeric chromatin formation proteins > Kinetochore proteins > Centromere proteins

Genes in model organisms
Homo sapiens (human): CENPL
Mus musculus (house mouse): Cenpl
Rattus norvegicus (rat): Cenpl
Danio rerio (zebrafish): cenpl
Schizosaccharomyces pombe (fission yeast): fta1

References
Izuta H et al. Comprehensive analysis of the ICEN (Interphase Centromere Complex) components enriched in the CENP-A chromatin of human cells. Genes Cells 11:673-84 (2006) doi:10.1111/j.1365-2443.2006.00969.x
Okada M et al. The CENP-H-I complex is required for the efficient incorporation of newly synthesized CENP-A into centromeres. Nat Cell Biol 8:446-57 (2006) doi:10.1038/ncb1396
